myo1ha (ZFIN:ZDB-GENE-060531-78)
Organism: Danio rerio
Type: Gene Ontology causal activity model

Annotated activities:
- myo1ha acts causally upstream of or within cranial skeletal system development [PMID 29986156]